Reaction: 4-hydroxyphenylpyruvate:oxygen oxidoreductase (decarboxylating)
KEGG reaction R00042

## Equation
2 3-(4-Hydroxyphenyl)pyruvate + Oxygen <=> 2 4-Hydroxyphenylacetate + 2 CO2

## Compounds
* Oxygen (C00007, O2)
* CO2 (C00011, CO2)
* 4-Hydroxyphenylacetate (C00642, C8H8O3)
* 3-(4-Hydroxyphenyl)pyruvate (C01179, C9H8O4)

## Substrate-product pairs
* 4-Hydroxyphenylacetate / 3-(4-Hydroxyphenyl)pyruvate (RC00866)

## Pathways
* Tyrosine metabolism (map00350)

## Enzymes
* 4-hydroxyphenylpyruvate oxidase (EC 1.2.3.13)

## Cross-references
* RHEA: 17200
